Protein: RRP1B (ribosomal RNA processing 1B)
Species: Homo sapiens
Database: PhosphoSitePlus regulatory sites
Protein type: Nucleolus; RNA-binding; Ribosomal; Translation
UniProt: Q14684

Modified sites with a known effect (1):
- S702 phosphorylation: EFKKTDKsILVSPTG | function: molecular association, regulation | protein binding: PPP1CC (disrupted); PPP1CA (disrupted) | PMID 36450254
